Reaction catalysed:
- taurocyamine + ATP = N-phosphotaurocyamine + ADP + H(+)
Rhea reactions: taurocyamine + ATP = N-phosphotaurocyamine + ADP + H(+) (RHEA:22516)
Cofactors recorded on its proteins: Mg(2+) (1)

Swiss-Prot proteins (2 in 2 organisms):
- Arenicola marina (Lugworm) (Lumbricus marinus): P11917
- Schistosoma mansoni (Blood fluke): Smp_194770 (P16641)

This is EC 2.7.3.4, taurocyamine kinase.
Class: Transferases (EC 2.-.-.-) > Transferring phosphorus-containing groups (EC 2.7.-.-) > Phosphotransferases with a nitrogenous group as acceptor (EC 2.7.3.-)
